Equation: propane-1,2-diol 1-phosphate + NAD(+) = hydroxyacetone phosphate + NADH + H(+)
Left side:
- propane-1,2-diol 1-phosphate [2-hydroxypropyl phosphate(2−)]: CHEBI:58352; formula C3H7O5P, charge -2; SMILES CC(O)COP(=O)([O-])[O-]
- NAD(+) [NAD(1−)]: CHEBI:57540; formula C21H26N7O14P2, charge -1; SMILES NC(=O)c1ccc[n+]([C@@H]2O[C@H](COP(=O)([O-])OP(=O)([O-])OC[C@H]3O[C@@H](n4cnc5c(N)ncnc54)[C@H](O)[C@@H]3O)[C@@H](O)[C@H]2O)c1
Right side:
- hydroxyacetone phosphate [hydroxyacetone phosphate(2−)]: CHEBI:57290; formula C3H5O5P, charge -2; SMILES CC(=O)COP(=O)([O-])[O-]
- NADH [NADH(2−)]: CHEBI:57945; formula C21H27N7O14P2, charge -2; SMILES NC(=O)C1=CN([C@@H]2O[C@H](COP(=O)([O-])OP(=O)([O-])OC[C@H]3O[C@@H](n4cnc5c(N)ncnc54)[C@H](O)[C@@H]3O)[C@@H](O)[C@H]2O)C=CC1
- H(+) [hydron]: CHEBI:15378; formula H, charge 1; SMILES [H+]
Reaction SMILES (left to right): CC(O)COP(=O)([O-])[O-].NC(=O)C1=CC=C[N+]([C@@H]2O[C@H](COP(=O)([O-])OP(=O)([O-])OC[C@H]3O[C@@H](N4C=NC5=C4N=CN=C5N)[C@H](O)[C@@H]3O)[C@@H](O)[C@H]2O)=C1>>CC(=O)COP(=O)([O-])[O-].NC(=O)C1=CN([C@@H]2O[C@H](COP(=O)([O-])OP(=O)([O-])OC[C@H]3O[C@@H](N4C=NC5=C4N=CN=C5N)[C@H](O)[C@@H]3O)[C@@H](O)[C@H]2O)C=CC1.[H+]
Status: approved, chemically balanced.
Specific form of: a secondary alcohol + NAD(+) = a ketone + NADH + H(+) (RHEA:10740)

Literature: PMID:13672935

Enzyme classification: EC 1.1.1.7, propanediol-phosphate dehydrogenase
Gene Ontology function: GO:0050216 propanediol-phosphate dehydrogenase activity
Cross-references: MetaCyc PROPANEDIOL-PHOSPHATE-DEHYDROGENASE-RXN; KEGG R04236
Rhea entry RHEA:21584.
